EC 1.14.12.26: chlorobenzene dioxygenase (BRENDA)
Reaction: chlorobenzene + NADH + H+ + O2 = (1R,2R)-3-chlorocyclohexa-3,5-diene-1,2-diol + NAD+
Class: Oxidoreductases > Acting on paired donors, with incorporation or reduction of molecular oxygen > With NADH or NADPH as one donor, and incorporation of two atoms of oxygen into the other donor
Synonyms: CDO, TecA, tetrachlorobenzene dioxygenase
KEGG pathways: Chlorocyclohexane and chlorobenzene degradation; Microbial metabolism in diverse environments
MetaCyc pathways: 1,2,4,5-tetrachlorobenzene degradation; 1,2,4-trichlorobenzene degradation; 1,2-dichlorobenzene degradation; 1,3-dichlorobenzene degradation; 1,4-dichlorobenzene degradation; 2,4-dichlorotoluene degradation; 2,5-dichlorotoluene degradation; 3,4-dichlorotoluene degradation; 3-chlorotoluene degradation I; chlorobenzene degradation

Protein in Pseudomonas sp. P51: Q52383 (AND Q52384 AND Q52385 AND Q52386 Q52383: large subunit (tcbAa), Q52384: small subunit (tcbAb), Q52385: ferredoxin (tcbAc), Q52386: NADH-ferredoxin reductase (tcbAd)) [Yildirim 2004]; Q52383, Q52384, Q52385, Q52386 (Q52383: large subunit (tcbAa), Q52384: small subunit (tcbAb), Q52385: ferredoxin (tcbAc), Q52386: NADH-ferredoxin reductase (tcbAd)) [Yildirim 2005, Werlen 1996]; Q52383, Q52384, Q52385, Q52386 (Q52383: large subunit (tcbAa), Q52384: small subunit (tcbAb), Q52385: ferredoxin (tcbAc), Q52386: NADH-ferredoxin reductase (tcbAd); the tcbA and tcbB genes for chlorobenzene dioxygenase and dehydrogenase are located on a transposable element, Tn5280) [van der Meer 1991]
Substrates and products in Pseudomonas sp. P51: cinnamonitrile + NADH + H+ + O2 -> trans-3-[(5S,6R)-5,6-dihydroxycyclohexa-1,3-dienyl]-acrylonitrile + NAD+ [Yildirim 2004]; 2-bromobenzonitrile + NADH + H+ + O2 -> cis-1,2-dihydroxy-3-cyanocyclohexa-4-bromo-3,5-diene + NAD+ [Yildirim 2005]; 2-chlorobenzonitrile + NADH + H+ + O2 -> cis-1,2-dihydroxy-3-cyanocyclohexa-4-chloro-3,5-diene + NAD+ [Yildirim 2005]; 2-fluorobenzonitrile + NADH + H+ + O2 -> cis-1,2-dihydroxy-3-cyanocyclohexa-4-fluoro-3,5-diene + NAD+ [Yildirim 2005]; 3-fluorobenzonitrile + NADH + H+ + O2 -> cis-1,2-dihydroxy-3-cyanocyclohexa-5-fluoro-3,5-diene + NAD+ [Yildirim 2005]; 4-chlorobenzonitrile + NADH + H+ + O2 -> cis-1,2-dihydroxy-3-cyanocyclohexa-6-chloro-3,5-diene + NAD+ [Yildirim 2005]; 4-fluorobenzonitrile + NADH + H+ + O2 -> cis-1,2-dihydroxy-3-cyanocyclohexa-6-fluoro-3,5-diene + NAD+ [Yildirim 2005]; 4-methylbenzonitrile + NADH + H+ + O2 -> cis-1,2-dihydroxy-3-cyanocyclohexa-6-methyl-3,5-diene + NAD+ [Yildirim 2005]; benzonitrile + NADH + H+ + O2 -> cis-1,2-dihydroxy-3-cyanocyclohexa-3,5-diene + NAD+ [Yildirim 2005]; benzyl cyanide + NADH + H+ + O2 -> cis-1,2-dihydroxy-3,5-cyclohexadienyl acetonitrile + NAD+ [Yildirim 2005]; cinnamonitrile + NADH + H+ + O2 -> trans-3-[(5S,6R)-5,6-dihydroxycyclo-hexa-1,3-dienyl]-acrylonitrile + NAD+ [Yildirim 2005]
Function in Pseudomonas sp. P51: evolution (chlorobenzene dioxygenase of Pseudomonas sp. strain P51 is linked evolutionarily to the enzymes for benzene and toluene degradation. The chlorobenzene dioxygenase originates from a toluene or benzene degradation pathway, probably by horizontal gene transfer) [Werlen 1996]
Subunits in Pseudomonas sp. P51: chlorobenzene dioxygenase is a four-protein complex, formed by the gene products of tcbAa for the large subunit of the terminal oxygenase, tcbAb for the small subunit, tcbAc for the ferredoxin, and tcbAd for the NADH reductase [Werlen 1996]
Cloning in Pseudomonas sp. P51: chlorobenzene dioxygenase genes tcbAa, tcbAb, tcbAc, and tcbAd are expressed in Escherichia coli JM101 (pTEZ30) under the control of the alk regulatory system of Pseudomonas oleovorans GPo1 [Yildirim 2004]; cloned under the strict control of the Palk promoter of Pseudomonas putida GPo1. Escherichia coli JM101 cells carrying the resulting plasmid pTEZ30 are used for the biotransformation of benzonitrile in a 2-l stirred tank bioreactor [Yildirim 2005]; the tcbA and tcbB genes for chlorobenzene dioxygenase and dehydrogenase are located on a transposable element, Tn5280. Tn5280 shows the features of a composite bacterial transposon with iso-insertion elements (IS1066 and IS1067) at each end of the transposon oriented in an inverted position. When a 12-kb Hindlll fragment of pP51 containing Tn5280 is cloned in the suicide donor plasmid pSUP202, marked with a kanamycin resistance gene, and introduced into Pseudomonas putida KT2442, TnS280 is found to transpose into the genome at random and in single copy. The presence of the catabolic genes tcbA and tcbB on TnS280 suggests a mechanism by which gene clusters can be mobilized as gene cassettes and joined with others to form novel catabolic pathways [van der Meer 1991]
Application in Pseudomonas sp. P51: synthesis asymmetric dihydroxylation of non-natural cinnamonitrile to trans-3-[(5S,6R)-5,6-dihydroxycyclohexa-1,3-dienyl]-acrylonitrile by chlorobenzene dioxygenase in recombinant Escherichia coli JM101 (pTEZ30). Recombinant hosts with a strong expression system, such as Escherichia coli JM101 (pTEZ30), can be used to produce dioxygenases efficiently to performcis-dihydroxylations up to technical scales. The cells should be maintained in ametabolically active state duringthe biotransformation in order to increase and maintain the volumetric productivity for long-term reactions [Yildirim 2004]; synthesis (the enzyme is cloned under the strict control of the Palk promoter of Pseudomonas putida GPo1 and expressed in Escherichia coli JM101 cells carrying the resulting plasmid pTEZ30. Cells are used for regio- and stereoselective dihydroxylation of benzonitrile, ortho-, meta- and para-substituted benzonitriles, as well as cinnamonitrile and benzyl cyanide. cis-Dihydroxylations are at the 1,2 positions and the products have 42.9 to 97.1% enantiomeric excess) [Yildirim 2005]
Names used in Pseudomonas sp. P51: CDO [Yildirim 2004, Yildirim 2005]

Protein in Cupriavidus sp. PS12: studied in [Pollmann 2001, Beil 1997, Beil 1998]
Substrates and products in Cupriavidus sp. PS12: 2,3-dichlorotoluene + NADH + H+ + O2 -> 2,3-dichlorobenzyl alcohol + NAD+ [Pollmann 2001]; 2,4,5-trichlorotoluene + NADH + H+ + O2 -> 2,4,5-trichlorobenzyl alcohol + NAD+ [Pollmann 2001]; 2,6-dichlorotoluene + NADH + H+ + O2 -> 2,6-dichlorobenzyl alcohol + NAD+ [Pollmann 2001]; 3,5-dichlorotoluene + NADH + H+ + O2 -> 3,5-dichlorobenzyl alcohol + NAD+ [Pollmann 2001]; chlorobenzene + NADH + H+ + O2 -> (1R,2R)-3-chlorocyclohexa-3,5-diene-1,2-diol + NAD+ [Pollmann 2001]; 1,2,4,5-tetrachlorobenzene + NADH + H+ + O2 -> ? + NAD+ (the enzyme dioxygenolytically attacks a chlorosubstituted carbon atom of Cl4-benzene, thereby forming an unstable diol intermediate which spontaneously rearomatizes with concomitant chloride elimination to the corresponding 3,4,6-trichlorocatechol (Cl3-catechol)) [Beil 1997]
Cofactors in Cupriavidus sp. PS12: NADH [Pollmann 2001]
Cloning in Cupriavidus sp. PS12: the tecB gene is cloned into Escherichia coli DH5a together with the tecA gene into Escherichia coli DH5alpha [Pollmann 2001]; expressed in Escherichia coli [Beil 1997]; Escherichia coli cells producing recombinant TecA enzyme dioxygenate and simultaneously eliminate a halogen substituent from 1,2,4,5-tetrachlorobenzene but show no activity toward benzene [Beil 1998]
Names used in Cupriavidus sp. PS12: TecA [Pollmann 2001, Beil 1997, Beil 1998]; tetrachlorobenzene dioxygenase [Pollmann 2001]

Protein in Xanthobacter flavus 14p1: studied in [Sommer 1997]
Substrates and products in Xanthobacter flavus 14p1: 1,3-dichlorobenzene + NADH + H+ + O2 -> ? + NAD+ [Sommer 1997]; 1,4-dichlorobenzene + NADH + H+ + O2 -> ? + NAD+ [Sommer 1997]; 1,4-dimethylbenzene + NADH + H+ + O2 -> ? + NAD+ (oxidized with low efficiency) [Sommer 1997]; chlorobenzene + NADH + H+ + O2 -> (1R,2R)-3-chlorocyclohexa-3,5-diene-1,2-diol + NAD+ [Sommer 1997]; methylbenzene + NADH + H+ + O2 -> ? + NAD+ (oxidized with low efficiency) [Sommer 1997]
Source tissue in Xanthobacter flavus 14p1: culture condition:chlorobenzene-grown cell [Sommer 1997]

Protein in Rhodococcus sp. MS11: studied in [Rapp 2003]
Substrates and products in Rhodococcus sp. MS11: 1,2,4,5-tetrachlorobenzene + NADH + H+ + O2 -> ? + NAD+ [Rapp 2003]; 1,2,4-trichlorobenzene + NADH + H+ + O2 -> ? + NAD+ [Rapp 2003]; 3-chlorobenzoate + NADH + H+ + O2 -> ? + NAD+ [Rapp 2003]
Subunits in Rhodococcus sp. MS11: the amino acid sequence of the amplified part of the alpha-subunit of the chlorobenzene dioxygenase of Rhodococcus sp. strain MS11 shows 99% identity to the alpha-subunit of the chlorobenzene dioxygenase from Cupriavidus sp. PS12 and the parts of both alpha-subunits responsible for substrate specificity were identical [Rapp 2003]

Protein in Xanthobacter flavus: studied in [Spiess 1995]
Substrates and products in Xanthobacter flavus: 1,4-dichlorobenzene + NADH + H+ + O2 -> ? + NAD+ [Spiess 1995]
Expression in Xanthobacter flavus: up-regulated (induced in cells grown on 1,4-dichlorobenzene) [Spiess 1995]

References:
[Yildirim 2004] Yildirim, S.; Zezula, J.; Hudlicky, T.; Witholt, B.; Schmid, A. Asymmetric dihydroxylation of cinnamonitrile to trans-3-[(5S,6R)-5,6-dihydroxycyclohexa-1,3-dienyl]-acrylonitrile using chlorobenzene dioxygenase in Escherichia coli (pTEZ30) (2004), Adv. Synth. Catal., 346, 933-942 .
[Yildirim 2005] Yildirim, S.; Franko, T.; Wohlgemuth, R.; Kohler, H.; Witholt, B.; Schmid, A. Recombinant chlorobenzene dioxygenase from Pseudomonas sp. P51 A biocatalyst for regioselective oxidation of aromatic nitriles (2005), Adv. Synth. Catal., 347, 1060-1072 .
[Spiess 1995] Spiess, E.; Sommer, C.; Gorisch, H. Degradation of 1,4-dichlorobenzene by Xanthobacter flavus 14p1 (1995), Appl. Environ. Microbiol., 61, 3884-3888 .
[Pollmann 2001] Pollmann, K.; Beil, S.; Pieper, D.H. Transformation of chlorinated benzenes and toluenes by Ralstonia sp. strain PS12 tecA (tetrachlorobenzene dioxygenase) and tecB (chlorobenzene dihydrodiol dehydrogenase) gene products (2001), Appl. Environ. Microbiol., 67, 4057-4063 .
[Sommer 1997] Sommer, C.; Goerisch, H. Enzymology of the degradation of (di)chlorobenzenes by Xanthobacter flavus 14p1 (1997), Arch. Microbiol., 167, 384-391 .
[Beil 1997] Beil, S.; Happe, B.; Timmis, K.N.; Pieper, D.H. Genetic and biochemical characterization of the broad spectrum chlorobenzene dioxygenase from Burkholderia sp. strain PS12 - dechlorination of 1,2,4,5-tetrachlorobenzene (1997), Eur. J. Biochem., 247, 190-199 .
[van der Meer 1991] van der Meer, J.R.; Zehnder, A.J.; de Vos, W.M. Identification of a novel composite transposable element, Tn5280, carrying chlorobenzene dioxygenase genes of Pseudomonas sp. strain P51 (1991), J. Bacteriol., 173, 7077-7083 .
[Beil 1998] Beil, S.; Mason, J.R.; Timmis, K.N.; Pieper, D.H. Identification of chlorobenzene dioxygenase sequence elements involved in dechlorination of 1,2,4,5-tetrachlorobenzene (1998), J. Bacteriol., 180, 5520-5528 .
[Werlen 1996] Werlen, C.; Kohler, H.P.; van der Meer, J.R. The broad substrate chlorobenzene dioxygenase and cis-chlorobenzene dihydrodiol dehydrogenase of Pseudomonas sp. strain P51 are linked evolutionarily to the enzymes for benzene and toluene degradation (1996), J. Biol. Chem., 271, 4009-4016 .
[Rapp 2003] Rapp, P.; Gabriel-Juergens, L.H. Degradation of alkanes and highly chlorinated benzenes, and production of biosurfactants, by a psychrophilic Rhodococcus sp. and genetic characterization of its chlorobenzene dioxygenase (2003), Microbiology, 149, 2879-2890 .